asterrate biosynthesis (MetaCyc pathway; reactions matched in BKMS-react)

1. 2 sulochrin + O2 = 2 (-)-bisdechlorogeodin + 2 H2O
   enzyme: sulochrin oxidase [(-)-bisdechlorogeodin-forming] (EC 1.21.3.5)
   note: natural substrates
   ids: KEGG R00061; MetaCyc 1.10.3.8-RXN; BRENDA BR40362
2. 2 sulochrin + O2 = 2 (+)-bisdechlorogeodin + 2 H2O
   enzyme: sulochrin oxidase [(+)-bisdechlorogeodin-forming] (EC 1.21.3.4)
   note: natural substrates
   ids: KEGG R00060; MetaCyc 1.10.3.7-RXN; BRENDA BR40363
3. (+)-bisdechlorogeodin + H2O = H+ + asterrate
   enzyme: no enzyme assigned
   note: natural substrates
   ids: MetaCyc RXN-13554
Gene names in square brackets are Swiss-Prot proteins with that EC number.